ST13 (Homo sapiens): relations recorded in PhosphoSitePlus

ST13 has its phosphorylation controlled by GRK5 [PMID 21728385].